Adipocyte dysfunctions linking obesity to insulin resistance and type 2 diabetes
Adipocyte dysfunctions linking obesity to insulin resistance and type 2 diabetes. Adilson Guilherme, et al. Nat Rev Mol Cell Biol. ;9(5):367-377. PMC2886982, F1

a | In the lean state, small adipocytes efficiently store fatty acids as triglyceride (TG input, arrow), which can be mobilized and used to generate ATP through the mitochondrial β-oxidation pathway in muscle during periods of caloric need. Insulin-stimulated glucose uptake under these conditions is normal. b | Excess caloric intake leads to metabolic overload, increased TG input and adipocyte enlargement. Nonetheless, in non-diabetic overweight individuals, TG storage by adipose cells and β-oxidation in muscle can often be maintained to prevent insulin resistance. c | On further overloading with TG, hypertrophy of adipocytes and increased secretion of macrophage chemoattractants occurs, including the secretion of monocyte chemoattractant protein-1 (MCP-1; arrows), which recruits additional macrophages. d | Macrophage recruitment in turn results in a pro-inflammatory state in obese adipose tissue. Infiltrating macrophages secrete large amounts of tumour-necrosis factor-α (TNFα), which results in a chronic inflammatory state with impaired TG deposition and increased lipolysis (arrow and plus signal). The excess of circulating TG and free fatty acids results in the accumulation of activated lipids in the muscle (yellow dots), disrupting functions such as mitochondrial oxidative phosphorylation and insulin-stimulated glucose transport, thus triggering insulin resistance.

Text mining of the figure suggests these Homo sapiens genes: CCL2, TNF, TG
